Caption: The tetraacetlyphytosphingosine (TAPS) biosynthetic pathway in W. ciferrii. The serine-palmitoyltransferase (SPT) complex composed of Lcb1, Lcb2, and Tsc3 catalyzes the first condensation reaction, between serine and palmitoyl-CoA, to produce 3-keto-sphinganine. The next step is mediated by 3-keto-sphinganine reductase (Tsc10) and yields sphinganine. Sphinganine C-4-hydroxylase (Syr2) adds a hydroxyl group to sphinganine to produce phytosphingosine. Sphingoid base N-/O-position acetyltransferase (Sli1p) and O-position acetyltransferase (Atf2p) are sequentially involved in acetylation reactions and produce TAPS (the final acetylated moiety is highlighted in red) as a final product. Three compounds (triacetyl sphinganine, sphinganine-1-P, and phytosphingosine-1-P) are destined for other metabolic pathways.
Paper: Differences in the Fatty Acid Profile, Morphology, and Tetraacetylphytosphingosine-Forming Capability Between Wild-Type and Mutant Wickerhamomyces ciferrii. Jun Young Choi, et al. Front Bioeng Biotechnol. 2021;9:662979. PMC8220092, F1
Pathway figure: Differences in the Fatty Acid Profile, Morphology, and Tetraacetylphytosphingosine-Forming Capability Between Wild-Type and Mutant Wickerhamomyces ciferrii
